Cytochalasins
Homo sapiens, Comparative Toxicogenomics Database, MeSH D003572

Effects on cell and tissue processes:
- [epigallocatechin gallate affects regulation of cellular metabolic process] which results in decreased abundance of Cytochalasins, in HT29 Cells (PMID 32512070)
